N-n-butyl haloperidol iodide
Cricetulus griseus, Comparative Toxicogenomics Database, MeSH C482574

N-n-butyl haloperidol iodide results in decreased activity of protein:
- KCNH2 (PMID 39128488)
